Complex: Upf complex (UPF1, UPF2, UPF3b)
Species: Homo sapiens
Database: CORUM
Description: Human Upf proteins target mRNA for nonsense-mediated decay when bound downstream of a termination codon. Nonsense-mediated decay (NMD) rids eukaryotic cells of aberrant mRNAs containing premature termination codons. These are discriminated from true termination codons by downstream cis-elements, such as exon-exon junctions.
Functions: RNA binding; cytoplasm; RNA catabolic process; nuclear matrix
Purification: coimmunoprecipitation
Reference: PMID 11163187

Subunits (3):
- UPF1 (UPF1 RNA helicase and ATPase): Regulator of nonsense transcripts 1
- UPF2 (UPF2 regulator of nonsense mediated mRNA decay): Regulator of nonsense transcripts 2
- UPF3B (UPF3B regulator of nonsense mediated mRNA decay): Regulator of nonsense transcripts 3B
